Organism: Homo sapiens
Modification: phosphorylation

Substrates and sites (the sources may list a subunit or partner of the modifying enzyme):
BAD: Ser75 [HPRD, PhosphoSite, phosphoELM]; Ser99 [HPRD, PhosphoSite, phosphoELM]
CDKN1B: Thr198 [HPRD, PhosphoSite, phosphoELM]
CREB1: Ser133 [HPRD, PhosphoSite, phosphoELM]
DAPK1: Ser289 [PhosphoSite, phosphoELM]
EP300: Ser89 [PhosphoSite, SIGNOR, Sparser; PMID 34261798]
ESR1: Ser118 [HPRD, PhosphoSite, phosphoELM]; Ser167 [HPRD, PhosphoSite, phosphoELM]
FLNA: Ser2152 [HPRD, PhosphoSite, phosphoELM]
FOS: Ser362 [HPRD, PhosphoSite, phosphoELM]
GMFB: Thr27 [HPRD, PhosphoSite, phosphoELM]
GSK3B: Ser9 [HPRD, PhosphoSite, SIGNOR, phosphoELM; PMID 32396532]
NFATC4: Ser739 [PhosphoSite, phosphoELM]
RPS6: Ser235 [HPRD, PhosphoSite, phosphoELM]; Ser236 [HPRD, PhosphoSite, phosphoELM]
RPS6KA1: Ser230 [HPRD, PhosphoSite, phosphoELM]
[this protein]: Ser232 [PhosphoSite, SIGNOR; PMID 15632195]
RPTOR: Ser719 [HPRD, PhosphoSite, phosphoELM]; Ser722 [HPRD, PhosphoSite, phosphoELM]
SLC9A1: Ser703 [HPRD, PhosphoSite, phosphoELM]
SRF: Ser103 [HPRD, PhosphoSite, phosphoELM]
STK11: Ser428 [HPRD, PhosphoSite, phosphoELM]
TSC2: Ser1798 [HPRD, PhosphoSite, phosphoELM]

Enzyme: RPS6KA6
Protein name: Ribosomal protein S6 kinase alpha-6